Participants:
- 2 x nitrite: CHEBI:16301; formula NO2, charge -1; SMILES O=N[O-]
- 2 x H(+) [hydron]: CHEBI:15378; formula H, charge 1; SMILES [H+]
- AH2 [hydrogen donor]: CHEBI:17499; formula H2R, charge 0; SMILES [H]*[H]
- 2 x nitric oxide: CHEBI:16480; formula NO, charge 0; SMILES [N]=O
- 2 x H2O [water]: CHEBI:15377; formula H2O, charge 0; SMILES O
- A [hydrogen acceptor]: CHEBI:13193; formula R, charge 0; SMILES *
Reaction SMILES (left to right): O=N[O-].O=N[O-].[H]*[H].[H+].[H+]>>[N]=O.[N]=O.*.[H]O[H].[H]O[H]
Status: approved, chemically balanced.

Enzymes curated in Swiss-Prot (5 proteins, 5 organisms):
- Homo sapiens (Human): SUOX, Sulfite oxidase, mitochondrial (P51687; physiological direction left-to-right; experimental; PMID:41337830)
- Gallus gallus (Chicken): SUOX, Sulfite oxidase (P07850; physiological direction left-to-right; by similarity)
- Macaca fascicularis (Crab-eating macaque) (Cynomolgus monkey): SUOX, Sulfite oxidase, mitochondrial (Q60HD0; physiological direction left-to-right; by similarity)
- Mus musculus (Mouse): Suox, Sulfite oxidase, mitochondrial (Q8R086; physiological direction left-to-right; by similarity)
- Rattus norvegicus (Rat): Suox, Sulfite oxidase, mitochondrial (Q07116; physiological direction left-to-right; by similarity)

Literature: PMID:41337830

These participants make up RHEA:57488: 2 nitrite + AH2 + 2 H(+) = 2 nitric oxide + A + 2 H2O
General form of 2 reaction(s):
- nitric oxide + Fe(III)-[cytochrome c] + H2O = Fe(II)-[cytochrome c] + nitrite + 2 H(+) (RHEA:15233)
- Fe(III)-heme b-[protein] + nitric oxide + H2O = Fe(II)-heme b-[protein] + nitrite + 2 H(+) (RHEA:77711)
